Causal activity model. Organism: Mus musculus.

1. activity of Kcnq2 [mutant phenotype: PMID 21466805]
   occurs in: hippocampus [PMID 21466805]
   is causally upstream of or within gene expression [mutant phenotype: PMID 21466805]

2. activity of Kcnq3 [mutant phenotype: PMID 21466805]
   occurs in: hippocampus [PMID 21466805]
   is causally upstream of or within gene expression [mutant phenotype: PMID 21466805]

3. activity of Kcnq2 [mutant phenotype: PMID 21466805]
   occurs in: embryonic stem cell [PMID 21466805]
   is causally upstream of or within gene expression [mutant phenotype: PMID 21466805]

4. activity of Kcnq3 [mutant phenotype: PMID 21466805]
   occurs in: embryonic stem cell [PMID 21466805]
   is causally upstream of or within gene expression [mutant phenotype: PMID 21466805]

5. activity of Kcnq2 [mutant phenotype: PMID 21466805]
   occurs in: neural progenitor cell [PMID 21466805]
   is causally upstream of or within protein phosphorylation [mutant phenotype: PMID 21466805]

6. activity of Kcnq3 [mutant phenotype: PMID 21466805]
   occurs in: neural progenitor cell [PMID 21466805]
   is causally upstream of or within protein phosphorylation [mutant phenotype: PMID 21466805]

7. activity of Kcnq2 [mutant phenotype: PMID 21466805]
   is causally upstream of or within monoatomic ion transmembrane transport [mutant phenotype: PMID 21466805]

8. activity of Kcnq3 [mutant phenotype: PMID 21466805]
   is causally upstream of or within monoatomic ion transmembrane transport [mutant phenotype: PMID 21466805]

9. activity of Kcnq2 [mutant phenotype: PMID 21466805]
   is causally upstream of or within endocytosis [mutant phenotype: PMID 21466805]

10. activity of Kcnq3 [mutant phenotype: PMID 21466805]
   is causally upstream of or within endocytosis [mutant phenotype: PMID 21466805]

11. activity of Kcnq3 [mutant phenotype: PMID 21466805]
   is causally upstream of or within exocytosis [mutant phenotype: PMID 21466805]

12. activity of Kcnq2 [mutant phenotype: PMID 21466805]
   is causally upstream of or within exocytosis [mutant phenotype: PMID 21466805]

13. activity of Kcnq3 [mutant phenotype: PMID 21466805]
   is causally upstream of or within neuron differentiation [mutant phenotype: PMID 21466805]

14. activity of Kcnq2 [mutant phenotype: PMID 21466805]
   is causally upstream of or within neuron differentiation [mutant phenotype: PMID 21466805]

Gene products: Kcnq2, Kcnq3

Model: Kcnq2, Kcnq3 mouse PMID:21466805